Cell cycle CDKs
Signalling relations curated in SPIKE. Organism: Homo sapiens.
Cyclins and CDKs by Cell-Cycle Phase
Phase   CDK 
G0         Cdk3 
G1         Cdk4, Cdk2, Cdk6 
S           Cdk2 
G2         Cdk2, Cdk1 
M           Cdk1 

Family with members: CDK4, CDK2, CDK3, CDK1, CDK6